Reaction: NADH + a medium-chain 2-methyl-3-oxoacyl-CoA = a medium-chain (3S)-3-hydroxy-2-methylacyl-CoA + NAD(+)
Not balanced or not checked.
Compounds:
- NADH (MNXM10; chebi:57945), C21H27N7O14P2, charge -2, SMILES NC(=O)C1=CN([C@@H]2O[C@H](COP(=O)([O-])OP(=O)([O-])OC[C@H]3O[C@@H](N4C=NC5=C4N=CN=C5N)[C@H](O)[C@@H]3O)[C@@H](O)[C@H]2O)C=CC1
- a medium-chain 2-methyl-3-oxoacyl-CoA (MNXM1134499; metacycM:Medium-Chain-2-Methyl-3-oxoacyl-CoAs), C28H41N7O18P3S*, charge -4, SMILES [*]CCCC(=O)C(C)C(=O)SCCNC(=O)CCNC(=O)[C@H](O)C(C)(C)COP(=O)([O-])OP(=O)([O-])OC[C@H]1O[C@@H](N2C=NC3=C2N=CN=C3N)[C@H](O)[C@@H]1OP(=O)([O-])[O-]
- a medium-chain (3S)-3-hydroxy-2-methylacyl-CoA (MNXM1134501; metacycM:Medium-Chain-3S-Hydroxy-2-Methyl-CoAs), C28H43N7O18P3S*, charge -4, SMILES [*]CCC[C@H](O)C(C)C(=O)SCCNC(=O)CCNC(=O)[C@H](O)C(C)(C)COP(=O)([O-])OP(=O)([O-])OC[C@H]1O[C@@H](N2C=NC3=C2N=CN=C3N)[C@H](O)[C@@H]1OP(=O)([O-])[O-]
- NAD(+) (MNXM8; chebi:57540), C21H26N7O14P2, charge -1, SMILES NC(=O)C1=CC=C[N+]([C@@H]2O[C@H](COP(=O)([O-])OP(=O)([O-])OC[C@H]3O[C@@H](N4C=NC5=C4N=CN=C5N)[C@H](O)[C@@H]3O)[C@@H](O)[C@H]2O)=C1

The same reaction in each source database:
- MetaCyc: a medium-chain (3S)-3-hydroxy-2-methylacyl-CoA + NAD+ => a medium-chain 2-methyl-3-oxoacyl-CoA + NADH + H+

Names: 3-hydroxyacyl-CoA dehydrogenase
EC numbers: 1.1.1.35 (3-hydroxyacyl-CoA dehydrogenase)
Source identifiers: MetaCyc RXN-21783
MetaNetX MNXR193411
